Pathway figure: Proposed outline of the pathway of tumor necrosis factor A (TNFA) synthesis and effect of TNFA on myocardial contractility
Paper: Tumor necrosis factor-α and its role as a mediator in myocardial infarction: A brief review. Ming Tian, et al. Chronic Dis Transl Med. 2015 Mar;1(1):18-26. PMC5643772, F1
Text mining of the figure suggests these Homo sapiens genes: TNFRSF1B, NFKB1, TNF, TNFRSF1A

Caption: Proposed outline of the pathway of tumor necrosis factor α (TNF-α) synthesis and effect of TNF-α on myocardial contractility. TNF-R: TNF-α receptor; MAPK: mitogen-activated protein kinase; NF-κB: nuclear factor kappaB; mRNA: messenger RNA; pro-TNF-α: TNF-α propeptide; cGMP: cyclic GMP; iNOS: inducible nitric oxide synthase; NO: nitric oxide.
